MNXR184670: reaction in the MetaNetX namespace

Reaction: beta-L-sorbopyranose 1-phosphate (MNXM148971) [side 1] + Protein-Histidines (MNXM680853) [side 1] = H(+) (MNXM1) [side 1] + beta-L-sorbopyranose (MNXM44140) [side 2] + N(pros)-phospho-L-histidine residue (MNXM726468) [side 1]
Mass and charge balanced. Transport between compartments.
Compounds:
- beta-L-sorbopyranose 1-phosphate (MNXM148971; metacycM:CPD-16161), C6H11O9P, charge -2, SMILES O=P([O-])([O-])OC[C@]1(O)OC[C@H](O)[C@@H](O)[C@@H]1O
- Protein-Histidines (MNXM680853; seedM:cpd27934), C6H8N3O*2, charge 1, SMILES [*][NH2+][C@@H](CC1=CNC=N1)C([*])=O
- H(+) (MNXM1; mnx:PROTON), H, charge 1, SMILES [H+]
- beta-L-sorbopyranose (MNXM44140; chebi:48645), C6H12O6, charge 0, SMILES OC[C@]1(O)OC[C@H](O)[C@@H](O)[C@@H]1O
- N(pros)-phospho-L-histidine residue (MNXM726468; chebi:64837), C6H6N3O4P*2, charge -2, SMILES [*]N[C@@H](CC1=CN=CN1P(=O)([O-])[O-])C([*])=O

The same reaction in each source database:
- ModelSEED rxn42551: PTSH-PHOSPHORYLATED [inside] + beta-L-sorbopyranose [outside] = Protein-Histidines [inside] + beta-L-sorbopyranose 1-phosphate [inside]
